Candidate Homo sapiens genes, from OCR of the figure and alias matching: LPA, MTOR, BAD, BCL2

Caption: Proposed signaling pathways for the protective effect of LPA against simvastatin-induced cytotoxicity in L6 cells. LPA receptor activation by LPA may influence PKC/ERK1/2, PLC/intracellular Ca2+ mobilization, and mTOR/AKT pathways, leading to cell survival. Such cell survival effect may result in inhibition of simvastatin-induced cytotoxicity in L6 cells. LPA, lysophosphatidic acid; PKC, protein kinase C; PLC, phospholipase C; ERK1/2, Extracellular signal-regulated kinase 1/2; mTOR, mammalian target of rapamycin; PI3K, Phosphoinositide 3-kinases; Akt, Protein kinase B; Bad, Bcl-2 associated agonist of cell death; Bax, Bcl-2-associated X protein; Bcl-2, B-cell lymphoma 2.
Paper: Lysophosphatidic Acid Inhibits Simvastatin-Induced Myocytoxicity by Activating LPA Receptor/PKC Pathway. Kyung-Jong Won, et al. Molecules. 2020 Apr;25(7):1529. PMC7180799, F6
Pathway figure: Proposed signaling pathways for the protective effect of LPA against simvastatin-induced cytotoxicity in L6 cells
